Haptens
Homo sapiens, Comparative Toxicogenomics Database, MeSH D006241

Haptens results in increased expression of mRNA:
- IL1B, TNF (PMID 9714973)
